Regulated entity: MAML1
Type: protein
Organism: Homo sapiens
Identifier: Q92585
Protein name: Mastermind-like protein 1

Curated causal relations that act on it:
EP300 (Histone acetyltransferase p300) up-regulates MAML1 by acetylation.
  Evidence (PMID 17300219; Homo sapiens): The n-terminal domain of maml1 directly interacts with both p300 and histones, and the p300-maml1 complex specifically acetylates histone h3 and h4 tails in chromatin. Furthermore, p300 acetylates maml1 and evolutionarily conserved lysine residues in the maml1 n-terminus are direct substrates for p300-mediated acetylation.

GSK3B (Glycogen synthase kinase-3 beta) down-regulates MAML1 by phosphorylation.
  Evidence (PMID 19740771; Homo sapiens): We found that gsk3beta inhibits maml1 transcriptional activity by directly targeting the n-terminal domain of maml1